Pathway: methylglyoxal degradation
Organism: Actinobacillus pleuropneumoniae serotype 7 (strain AP76)

Class: Secondary metabolite metabolism

Sub-pathway: (R)-lactate from methylglyoxal
Step 2 of 2: Hydroxyacylglutathione hydrolase, gene gloB (APP7_0439), UniProt B3H0S9, EC 3.1.2.6
  an S-(2-hydroxyacyl)glutathione + H2O = a 2-hydroxy carboxylate + glutathione + H(+) [RHEA:21864]
  Cofactors: Zn(2+)
  Evidence for the pathway: by sequence model
